A human disease entry

## Genes
- (WARBM1) RAB3GAP1 (RAB3 GTPase activating protein catalytic subunit 1)
- (WARBM2) RAB3GAP2 (RAB3 GTPase activating non-catalytic protein subunit 2)
- (WARBM3) RAB18 (RAB18, member RAS oncogene family)
- (WARBM4) TBC1D20 (TBC1 domain family member 20)

This disease is Warburg micro syndrome.
KEGG disease H00792
Category: Congenital malformation

Warburg micro syndrome (WARBM) is a rare, autosomal recessive condition characterized by congenital microcephaly, mental retardation, microcornea, cataracts, hypotonic diplegia and hypothalamic hypogonadism. The neurological manifestations including corpus callosum hypoplasia, cortical dystrophy, and microphthalmia are severe in Warburg micro syndrome.

## Classification
- Human diseases in ICD-11 classification > 20 Developmental anomalies > Multiple developmental anomalies or syndromes > LD20  Syndromes with central nervous system anomalies as a major feature

## Cross-references
- ICD-11: LD20.1
- MeSH: C536681
- OMIM: 600118 614225 614222 615663

## References
- Graham JM Jr et al. MICRO syndrome: an entity distinct from COFS syndrome. Am J Med Genet A 128A:235-45 (2004) doi:10.1002/ajmg.a.30060
- Morris-Rosendahl DJ et al. New RAB3GAP1 mutations in patients with Warburg Micro Syndrome from different ethnic backgrounds and a possible founder effect in the Danish. Eur J Hum Genet 18:1100-6 (2010) PMID:20512159 [RAB3GAP1]
- Borck G et al. A homozygous RAB3GAP2 mutation causes Warburg Micro syndrome. Hum Genet 129:45-50 (2011) PMID:20967465 [RAB3GAP2]
- Bem D et al. Loss-of-function mutations in RAB18 cause Warburg micro syndrome. Am J Hum Genet 88:499-507 (2011) PMID:21473985 [RAB18]
- Liegel RP et al. Loss-of-function mutations in TBC1D20 cause cataracts and male infertility in blind sterile mice and Warburg micro syndrome in humans. Am J Hum Genet 93:1001-14 (2013) PMID:24239381 [TBC1D20]
